Caption: The Notch signalling pathway in HFSCs. a Without the activation of Notch, the NICD does not enter the nucleus, and CSL might connect with ubiquitous corepressors (Co-R) and histone deacetylases (HDACs) to repress target gene transcription. b In the Notch pathway, a fully functional Notch receptor binds to a ligand (Dll1-4 or Jag1-2) presented by a neighbouring cell, resulting in a conformational change of the receptor that expose the recognition site for cleavage by ADAM and γ-secretase, leading to the release of the active Notch intracellular domain (NICD). Subsequently, NICD is translocated to the nucleus, leading to the formation of a complex, the DNA-binding protein CSL (CBF1/RBPjκ/Su(H)/lag-1)/additional coactivators (Co-A)/mastermind (MAM), which induces the transcription of target genes. c Notch signalling plays a vital role in the activation, proliferation, deafferentation of HFSCs and metabolite generation. The T-shaped lines indicate inhibitory interactions involved in this pathway, and the solid arrows indicate activating interactions
Paper: A systematic summary of survival and death signalling during the life of hair follicle stem cells. Xi-Min Hu, et al. Stem Cell Res Ther. 2021;12:453. PMC8359037, F4
Pathway figure: Systematic summary of survival and death signalling during the life of hair follicle stem cells
